# AT1G78560, sodium Bile acid symporter family (Arabidopsis thaliana)

Lipid-related gene in the LIPID MAPS Proteome Database (LMP011048). Gene ID 844192. UniProt Q93YR2.

Synonyms: T30F21.11; T30F21_11
Alternate names: sodium Bile acid symporter family
Function: May function as sodium-coupled metabolite transporter across the chloroplast envelope. {ECO:0000250}.
Similarity: Belongs to the bile acid:sodium symporter (BASS) (TC 2.A.28) family. {ECO:0000305}.
Subcellular Location: Membrane {ECO:0000305 PubMed:19542295}; Multi-pass membrane protein {ECO:0000305 PubMed:19542295}. Plastid, chloroplast envelope {ECO:0000305 PubMed:19542295}.
Reactome pathways: SLC-mediated transmembrane transport; Transmembrane transport of small molecules; Transport of glucose and other sugars, bile salts and organic acids, metal ions and amine compounds
GO function: bile acid:sodium symporter activity (IEA)
GO component: chloroplast (IDA); chloroplast envelope (IDA); integral component of membrane (IEA)
Domains: Bile acid:sodium symporter/arsenical resistance protein Acr3